oryzalexin A, B, and C biosynthesis

Organisms with evidence: Oryza sativa, Oryza sativa, Oryza sativa
Source: PlantCyc 17.0

Identifier: PWY-7489
Pathway class: Terpenoid Phytoalexin Biosynthesis
Linked pathways: oryzalexin D -> oryzalexin D and E biosynthesis
Expected taxonomic range: Poaceae
References: PMID 20890488, 19662496, 20921179, 11935017, 11935018, 16381966, 17872948, 12005050, 21985968, 23795884, 17634747, 17480080

Summary:
Oryzalexine such as oryzalexin A, oryzalexin B, oryzalexin C (this pathway) and oryzalexin D and oryzalexin E (see oryzalexin D and E biosynthesis) are inducible phytoalexins occurring in rice (Oryza sativa) which originate from geranylgeranyl diphosphate formed via the MEP-pathway (see superpathway of geranylgeranyl diphosphate biosynthesis II (via MEP)) [PMID 17634747]. They belong to the labdane-related diterpenoids [PMID 20890488] which have become an well researched subject because of the genetic clusters in rice which coordinate their biosyntheses [PMID 20921179] and are still considered a rare occurrence in the plant kingdom [PMID 19662496]. Oryzalexin A, oryzalexin B and oryzalexin C has been isolated from rice and shown to inhibit spore germination and germ tube growth of the blast fungus Pyricularia oryzae (now renamed to Magnaporthe grisea). Rice is one of the most important food plant in the world and the principal food crop in the lower-income countries which is mirrored in the extensive scientific literature, the sequencing of the genome of its two cultivars indica [PMID 11935017] and japonica [PMID 11935018] and the existence of curated databases involved in the annotation of genes, enzymes and pathways [PMID 16381966]. The oryzalexin A, B, and C biosynthesis pathway has been the subject of a PhD thesis which has not yet been published in peer reviewed journals and remains to be substantiated by the scientific community. However, the results are in line with published data [PMID 17872948, 12005050] and have been obtained by methods and materials used in other publications of the author (e.g. [PMID 21985968, 23795884]). The pathway describes the identification, purification, recombinant expression and biochemical characterization of oryzalexin synthases involved in the ketonization of oryzalexin D towards the formation of oryzalexin A, oryzalexin B and oryzalexin C. The enzymes in question have been codon optimized, N-terminally modified for bacterial expression and introduced to an modular metabolic engineered system in E. coli [PMID 17480080]. The three short chain dehydrogenase/reductases (SDR), i.e. MAS and its two paralogs MASL1 and MASL2 characterized in the study have the distinctive motifs typical for SDR's. MAS and MASL1 are also located in the gene cluster on chromosome 4 which coordinates the biosynthesis of momilactone A. MAS was shown to carry out the dehydrogenation of 3β-hydroxy-9β-pimara-7,15-diene-19,6β-olide at the 3-position yielding momilactone A as it has been shown before [PMID 17872948, 12005050] but was also able to catalyze the dehydrogenation of oryzalexin D and oryzalexin A at the 3-position yielding oryzalexin B and oryzalexin C, respectively. The same reactions are catalyzed by MASL1 indicating for the first time that genes (MAS, MASL1) of the momilactone biosynthetic gene cluster can act outside of a designated cluster. In contrary to MAS and MASL1 being restricted to the C3α-ketonization, MASL2 can carry out the hydroxyl oxidation at the C3α and C7β position of oryzalexin D yielding the respective ketone derivatives oryzalexin B and oryzalexin A. Moreover, MASL2 can further ketonize the 7β hydroxyl group of oryzalexin B and the 3α-hydroxyl group of oryzalexin A, in both cases forming oryzalexin C.

Reactions in order:
1. oryzalexin D + NAD(P)+ => oryzalexin A + NAD(P)H + H+ (EC 1.1.1; RXN-15464)
   enzyme: oryzalexin A synthase [Oryza sativa], encoded by MASL2. Note: The gene encoding a multifunctional oryzalexin A synthase (MASL2) has been identified from the KOME rice cDNA databank, recombinant expressed in E. coli, purified to homogeneity and biochemically characterized in in vitro assays. It could be shown that MASL2 can carry out the hydroxyl oxidation at the C3α and C7β position of oryzalexin D yielding the respective ketone derivatives oryzalexin B and oryzalexin A. MASL2 can further ketonize the 7β hydroxyl group of oryzalexin B and the 3α-hydroxyl group of oryzalexin A, in both cases forming oryzalexin C, hence acting as oryzalexin C synthase. The enzyme belongs to the subfamily of short chain dehydrogenase/reductase (SDR) and is a paralog of momilactone A synthase with which it shares 80% amino acid identity. The MASL2 transcript is upregulated upon treatment with elicitors supporting the involvement of the protein in phytoalexin biosynthesis.
2. oryzalexin A + NAD(P)+ => oryzalexin C + NAD(P)H + H+ (EC 1.1.1; RXN-15467)
   enzyme: oryzalexin C synthase [Oryza sativa], encoded by MASL1. Note: The gene encoding a oryzalexin B synthase (MASL1) has been identified from the KOME rice cDNA databank, codon optimized and N-terminally modified, recombinant expressed in E. coli, purified to homogeneity and biochemically characterized in in vitro assays. It could be shown that MASL1 can carry out the hydroxyl oxidation at the C3α position of oryzalexin D yielding the respective ketone derivative oryzalexin B. MASL1 can further ketonize the 3α-hydroxyl group of oryzalexin A forming oryzalexin C in the process, hence acting as oryzalexin C synthase. The enzyme belongs to the subfamily of short chain dehydrogenase/reductase (SDR) and is a paralog of momilactone A synthase with which it shares 93% amino acid identity. The MASL1 transcript is upregulated upon treatment with elicitors supporting the general involvement of the protein in phytoalexin biosynthesis. MASL1 belongs together with momilactone A synthase to the momilactone gene cluster on chromosome 4 but has been shown to also act outside the cluster, hence being involved in other phytoalexin biosynthesis as well.
   enzyme: oryzalexin C synthase [Oryza sativa], encoded by MASL2. Note: The gene encoding a multifunctional oryzalexin A synthase (MASL2) has been identified from the KOME rice cDNA databank, recombinant expressed in E. coli, purified to homogeneity and biochemically characterized in in vitro assays. It could be shown that MASL2 can carry out the hydroxyl oxidation at the C3α and C7β position of oryzalexin D yielding the respective ketone derivatives oryzalexin B and oryzalexin A. MASL2 can further ketonize the 7β hydroxyl group of oryzalexin B and the 3α-hydroxyl group of oryzalexin A, in both cases forming oryzalexin C, hence acting as oryzalexin C synthase. The enzyme belongs to the subfamily of short chain dehydrogenase/reductase (SDR) and is a paralog of momilactone A synthase with which it shares 80% amino acid identity. The MASL2 transcript is upregulated upon treatment with elicitors supporting the involvement of the protein in phytoalexin biosynthesis.
   enzyme: oryzalexin C synthase [Oryza sativa], encoded by OsMAS; evidence: PMID 12005050, 17872948. Note: Momilactone A, a major rice diterpene phytoalexin, can be synthesized by dehydrogenation at the 3-position of 3β-hydroxy-9β-pimara-7,15-diene-19,6β-olide in rice leaves. The enzyme responsible for this reaction, momilactone A synthase, has been characterized in an unpure form in a soluble protein fraction prepared from UV-irradiated rice leaves. The enzyme required either NAD+ or NADP+ as a hydrogen acceptor, but was more active with NAD+.. This enzymatic activity reached a maximum 48 hr after UV-irradiation. No dehydrogenase activity was induced in detached rice leaves which had not been UV irradiated. In addition, the recombinant expressed and purified protein was demonstrated to carry out the dehydrogenation of oryzalexin D and oryzalexin A at the 3-position yielding oryzalexin B and oryzalexin C, respectively. It has been suggested that 3β-hydroxy-9β-pimara-7,15-diene-19,6β-olide is involved in other phytolexin biosynthesis outside of the momilactone gene cluster located on chromosome 4. The gene encoding the enzyme, OsMAS, was found by its proximity to other genes involved in momilactone A biosythesis. When the gene was expressed in Escherichia coli, an enzymatic assay of cell extracts prepared from the heteologous host verified the conversion of 3β-hydroxy-9β-pimara-7,15-diene-19,6β-olide into momilactone A.
3. oryzalexin D + NAD(P)+ => oryzalexin B + NAD(P)H + H+ (EC 1.1.1; RXN-15466)
   enzyme: oryzalexin B synthase [Oryza sativa], encoded by MASL1. Note: The gene encoding a oryzalexin B synthase (MASL1) has been identified from the KOME rice cDNA databank, codon optimized and N-terminally modified, recombinant expressed in E. coli, purified to homogeneity and biochemically characterized in in vitro assays. It could be shown that MASL1 can carry out the hydroxyl oxidation at the C3α position of oryzalexin D yielding the respective ketone derivative oryzalexin B. MASL1 can further ketonize the 3α-hydroxyl group of oryzalexin A forming oryzalexin C in the process, hence acting as oryzalexin C synthase. The enzyme belongs to the subfamily of short chain dehydrogenase/reductase (SDR) and is a paralog of momilactone A synthase with which it shares 93% amino acid identity. The MASL1 transcript is upregulated upon treatment with elicitors supporting the general involvement of the protein in phytoalexin biosynthesis. MASL1 belongs together with momilactone A synthase to the momilactone gene cluster on chromosome 4 but has been shown to also act outside the cluster, hence being involved in other phytoalexin biosynthesis as well.
   enzyme: oryzalexin B synthase [Oryza sativa], encoded by MASL2. Note: The gene encoding a multifunctional oryzalexin A synthase (MASL2) has been identified from the KOME rice cDNA databank, recombinant expressed in E. coli, purified to homogeneity and biochemically characterized in in vitro assays. It could be shown that MASL2 can carry out the hydroxyl oxidation at the C3α and C7β position of oryzalexin D yielding the respective ketone derivatives oryzalexin B and oryzalexin A. MASL2 can further ketonize the 7β hydroxyl group of oryzalexin B and the 3α-hydroxyl group of oryzalexin A, in both cases forming oryzalexin C, hence acting as oryzalexin C synthase. The enzyme belongs to the subfamily of short chain dehydrogenase/reductase (SDR) and is a paralog of momilactone A synthase with which it shares 80% amino acid identity. The MASL2 transcript is upregulated upon treatment with elicitors supporting the involvement of the protein in phytoalexin biosynthesis.
   enzyme: oryzalexin B synthase [Oryza sativa], encoded by OsMAS; evidence: PMID 12005050, 17872948. Note: Momilactone A, a major rice diterpene phytoalexin, can be synthesized by dehydrogenation at the 3-position of 3β-hydroxy-9β-pimara-7,15-diene-19,6β-olide in rice leaves. The enzyme responsible for this reaction, momilactone A synthase, has been characterized in an unpure form in a soluble protein fraction prepared from UV-irradiated rice leaves. The enzyme required either NAD+ or NADP+ as a hydrogen acceptor, but was more active with NAD+.. This enzymatic activity reached a maximum 48 hr after UV-irradiation. No dehydrogenase activity was induced in detached rice leaves which had not been UV irradiated. In addition, the recombinant expressed and purified protein was demonstrated to carry out the dehydrogenation of oryzalexin D and oryzalexin A at the 3-position yielding oryzalexin B and oryzalexin C, respectively. It has been suggested that 3β-hydroxy-9β-pimara-7,15-diene-19,6β-olide is involved in other phytolexin biosynthesis outside of the momilactone gene cluster located on chromosome 4. The gene encoding the enzyme, OsMAS, was found by its proximity to other genes involved in momilactone A biosythesis. When the gene was expressed in Escherichia coli, an enzymatic assay of cell extracts prepared from the heteologous host verified the conversion of 3β-hydroxy-9β-pimara-7,15-diene-19,6β-olide into momilactone A.
4. oryzalexin B + NAD(P)+ => oryzalexin C + NAD(P)H + H+ (EC 1.1.1; RXN-15465)
   enzyme: oryzalexin C synthase [Oryza sativa], encoded by MASL2. Note: The gene encoding a multifunctional oryzalexin A synthase (MASL2) has been identified from the KOME rice cDNA databank, recombinant expressed in E. coli, purified to homogeneity and biochemically characterized in in vitro assays. It could be shown that MASL2 can carry out the hydroxyl oxidation at the C3α and C7β position of oryzalexin D yielding the respective ketone derivatives oryzalexin B and oryzalexin A. MASL2 can further ketonize the 7β hydroxyl group of oryzalexin B and the 3α-hydroxyl group of oryzalexin A, in both cases forming oryzalexin C, hence acting as oryzalexin C synthase. The enzyme belongs to the subfamily of short chain dehydrogenase/reductase (SDR) and is a paralog of momilactone A synthase with which it shares 80% amino acid identity. The MASL2 transcript is upregulated upon treatment with elicitors supporting the involvement of the protein in phytoalexin biosynthesis.

Genes (3): MASL2, MASL1, OsMAS
